Reaction: Reduced DHOD + menadione = Oxidized DHOD-menadiol complex
Not balanced or not checked.
Compounds:
- Reduced DHOD (MNXM1137610; sabiorkM:32536)
- menadione (MNXM2397; chebi:28869), C11H8O2, charge 0, SMILES CC1=CC(=O)C2=CC=CC=C2C1=O
- Oxidized DHOD-menadiol complex (MNXM1137613; sabiorkM:32539)

The same reaction in each source database:
- SABIO-RK: Menadione + Reduced DHOD = Oxidized DHOD-menadiol complex

Names: dihydroorotate dehydrogenase (quinone)
EC numbers: 1.3.5.2 (dihydroorotate dehydrogenase (quinone))
Source identifiers: SABIO-RK 15968
MetaNetX MNXR195324
